MNXR182760: TrnRxn_cpd20439

Reaction: methyl methanesulfonate [side 1] = methyl methanesulfonate [side 2]
Mass and charge balanced. Transport between compartments.
Compounds:
- methyl methanesulfonate (MNXM61774; chebi:25255), C2H6O3S, charge 0, SMILES COS(C)(=O)=O

The same reaction in each source database:
- ModelSEED rxn39153 (TrnRxn_cpd20439): Methyl methanesulfonate [inside] = Methyl methanesulfonate [outside]
